Organism: Homo sapiens
Source: PhosphoSitePlus regulatory sites

Modified sites with a known effect (1):
- K413 ubiquitylation: CLGGGKPkALAAADR | function: ubiquitination | process: autophagy, induced | note: L.  monocytogenes  infection induced  autophagosome  accumulation | PMID 35316220

Protein: ATG7 (autophagy related 7)
Protein type: Autophagy; Ubiquitin conjugating system
UniProt: O95352
